Organism: Homo sapiens

Ligands in cell-cell communication lists:
1. ICAM1 (Intercellular adhesion molecule 1): listed by CellChatDB (via LIANA), CellChatDB v2, CellPhoneDB v5, CellTalkDB, Cellinker (via LIANA), ConnectomeDB2025, ICELLNET v2, LIANA consensus, LRdb, NicheNet v1, NicheNet v2, connectomeDB2020; ICAM signalling; cell-cell contact; Adhesion by ICAM; adhesion-adhesion; plasma membrane ligand; predicted; PMID 1683685
2. SIGLEC1 (Sialoadhesin): listed by Baccin 2019 (via LIANA), CellChatDB (via LIANA), CellChatDB v2, ConnectomeDB2025, ICELLNET v2, NicheNet v2, connectomeDB2020; SN signalling; cell-cell contact; KEGG: hsa04514; plasma membrane ligand; inferred from the human pair; PMID 11238599, 35922511
3. FYN (Tyrosine-protein kinase Fyn): listed by CellTalkDB, Cellinker (via LIANA), LRdb; PMID 8910342
4. LGALS3 (Galectin-3): listed by NicheNet v1; predicted

Receptor: SPN
Protein name: Leukosialin